Text mining of the figure suggests these Homo sapiens genes: OGDH

Caption: Feline A3s inhibit the replication of FIV and are counteracted by FIV Vif. In producer cells, A3s can be incorporated into virus particles and be delivered into target cell in the absence of Vif. During viral reverse transcription, virion-encapsidated A3s are able to catalyze the cytidine to uridine in viral cDNA. In the synthesis of next strand virus DNA, G-A hypermutations are produced on the coding strand.The uracil-containing viral cDNAs are partially degraded by cellular DNA repair enzymes, and the double-stranded DNAs harboring G-to-A hypermutations encode viral proteins with premature stop codons or mutated proteins. However, FIV Vif directly interacts with feline A3s and forms an A3-Vif-E3 ubiquitination complex, which induces A3 degradation by the proteasome pathway. In Vif expressing FIV infections, viral particels are produced that are mostly free of A3 proteins.
Paper: Feline APOBEC3s, Barriers to Cross-Species Transmission of FIV?. Zeli Zhang, et al. Viruses. 2018 Apr;10(4):186. PMC5923480, F4
Pathway figure: Feline A3s inhibit the replication of FIV and are counteracted by FIV Vif
